EC 1.4.3.1: D-aspartate oxidase

Reaction catalysed:
- D-aspartate + O2 + H2O = oxaloacetate + H2O2 + NH4(+)
Other names: aspartic oxidase
Class: Oxidoreductases (EC 1.-.-.-) > Acting on the CH-NH2 group of donors (EC 1.4.-.-) > With oxygen as acceptor (EC 1.4.3.-)
Rhea reactions: D-aspartate + O2 + H2O = oxaloacetate + H2O2 + NH4(+) (RHEA:12512)
Cofactors recorded on its proteins: FAD (15)

Swiss-Prot proteins (16 in 14 organisms):
- Bos taurus (Bovine): DDO (P31228)
- Caenorhabditis briggsae: ddo-2 (A8WXM1)
- Caenorhabditis elegans: ddo-1 (O45307), ddo-2 (Q19564), ddo-3 (O01739)
- Cryptococcus deuterogattii (strain R265) (Cryptococcus gattii VGII (strain R265)): DAO1 (C0HMB1)
- Cryptococcus neoformans (strain H99 / ATCC 208821 / CBS 10515 / FGSC 9487) (Cryptococcus neoformans var. grubii serotype A): DAO1 (J9VRT1)
- Homo sapiens (Human): DDO (Q99489)
- Komagataella phaffii (strain GS115 / ATCC 20864) (Yeast) (Pichia pastoris): DDO (C4R6B0)
- Mus musculus (Mouse): Ddo (Q922Z0)
- Octopus vulgaris (Common octopus): DDO (A0A7E6FSU6)
- Rattus norvegicus (Rat): Ddo (D3ZDM7)
- Sus scrofa (Pig): DDO (A3KCL7)
- Talaromyces thermophilus: DDO (C0HMB0)
- Vanrija humicola (Yeast) (Cryptococcus humicola): DDO (Q75WF1)
- Zea mays (Maize): DAO (C0PBF8)
